A lipid-related gene of Mus musculus (LIPID MAPS Proteome Database).

GO function: N-acetyltransferase activity (IDA)
GO process: metabolic process (IDA)
GO component: cytoplasm (IDA)
Domains: Acyl-CoA N-acyltransferase; GNAT domain

Name of this entry: Naa10, N(alpha)-acetyltransferase 10, NatA catalytic subunit (Mus musculus).